F-type ATPase
Organism: Homo sapiens
Source: scConnect, family

Members (13):
ATP5F1A, ATP5F1B, ATP5F1C, ATP5F1D, ATP5F1E, ATP5ME, ATP5MF, ATP5MGL, ATP5PB, ATP5PD, ATP5PF, MT-ATP6, MT-ATP8